Plcz1, phospholipase C, zeta 1 (Mus musculus)
=============================================

Lipid-related gene in the LIPID MAPS Proteome Database (LMP002515). Gene ID 114875. UniProt Q8K4D7.

Synonyms: 1700041H07Rik; PLCzeta
Map Location: 6 6 G1
Catalytic Activity: 1-phosphatidyl-1D-myo-inositol 4,5- bisphosphate + H(2)O = 1D-myo-inositol 1,4,5-trisphosphate + diacylglycerol.
Cofactor: Name=Ca(2+); Xref=ChEBI:CHEBI:29108; Evidence= ;
Function: The production of the second messenger molecules diacylglycerol (DAG) and inositol 1,4,5-trisphosphate (IP3) is mediated by activated phosphatidylinositol-specific phospholipase C enzymes. In vitro, hydrolyzes PtdIns(4,5)P2 in a Ca(2+)- dependent manner. Triggers intracellular Ca(2+) oscillations in oocytes solely during M phase and is involved in inducing oocyte activation and initiating embryonic development up to the blastocyst stage. Is therefore a strong candidate for the egg- activating soluble sperm factor that is transferred from the sperm into the egg cytoplasm following gamete membrane fusion. May exert an inhibitory effect on phospholipase-C-coupled processes that depend on calcium ions and protein kinase C, including CFTR trafficking and function. {ECO:0000250 UniProtKB:Q86YW0, ECO:0000269 PubMed:12117804, ECO:0000269 PubMed:14701816, ECO:0000269 PubMed:15159452, ECO:0000269 PubMed:15385165, ECO:0000269 PubMed:15790568, ECO:0000269 PubMed:16854985, ECO:0000269 PubMed:17933795, ECO:0000269 PubMed:18028898, ECO:0000269 PubMed:18322275, ECO:0000305}.
Similarity: Contains 1 C2 domain. {ECO:0000255 PROSITE- ProRule:PRU00041}.
Similarity: Contains 1 EF-hand domain. {ECO:0000255 PROSITE- ProRule:PRU00448}.
Similarity: Contains 1 PI-PLC X-box domain. {ECO:0000255 PROSITE- ProRule:PRU00270}.
Similarity: Contains 1 PI-PLC Y-box domain. {ECO:0000255 PROSITE- ProRule:PRU00271}.
Subcellular Location: Nucleus {ECO:0000269 PubMed:14701816, ECO:0000269 PubMed:15159452, ECO:0000269 PubMed:15385165, ECO:0000269 PubMed:15809052, ECO:0000269 PubMed:18322275}. Cytoplasm, perinuclear region {ECO:0000269 PubMed:14701816, ECO:0000269 PubMed:15159452, ECO:0000269 PubMed:15385165, ECO:0000269 PubMed:15809052, ECO:0000269 PubMed:18322275}. Note=Exhibits alternative cytoplasmic/nuclear localization during development. Translocates from the pronucleus into cytoplasm upon nuclear envelope breakdown for mitosis and localizes again to the pronuclei at interphase following meiosis and mitosis. {ECO:0000269 PubMed:14701816, ECO:0000269 PubMed:15159452, ECO:0000269 PubMed:15385165, ECO:0000269 PubMed:15809052, ECO:0000269 PubMed:18322275}.
Subunit: Interacts via its C2 domain with PtdIns(3)P and, to a lesser extent, PtdIns(5)P in vitro.
Tissue Specificity: Highly expressed in postpuberal testis, where expression is sperm cell-specific. Also expressed in brain of both sexes.
GO function: calcium ion binding (IEA); phosphatidylinositol phospholipase C activity (IEA); phospholipase C activity (IDA); signal transducer activity (IEA)
GO process: calcium ion transport (IDA); egg activation (IDA); intracellular signal transduction (IEA); lipid catabolic process (IEA); multicellular organismal development (IEA)
GO component: cytosol (IEA); nucleus (IEA)
Domains: 1-phosphatidylinositol 4,5-bisphosphate phosphodiesterase zeta-1; C2 domain; EF-hand domain; EF-hand domain pair; PLC-like phosphodiesterase, TIM beta/alpha-barrel domain; Phosphoinositide phospholipase C family; Phospholipase C, phosphatidylinositol-specific , X domain; Phospholipase C, phosphatidylinositol-specific, Y domain; Phospholipase C, phosphoinositol-specific, EF-hand-like